# TRPC6
Organism: Homo sapiens
Protein name: Short transient receptor potential channel 6

Ligands in cell-cell communication lists:
1. Arachidonic acid: listed by MEBOCOST, MetaLinksDB; metabolite receptor; metabolite activation
2. 20-Hydroxyeicosatetraenoic acid: listed by MetaLinksDB; metabolite activation
3. APP (Amyloid-beta precursor protein): listed by ConnectomeDB2025; PMID 26581893
4. Calcium: listed by MetaLinksDB; metabolite inhibition; score 934
5. Cyclic AMP: listed by MetaLinksDB; metabolite activation; score 900
6. Cyclic GMP: listed by MetaLinksDB; metabolite activation; score 900
7. DG(18:0/18:0/0:0): listed by MetaLinksDB; metabolite activation; score 925
8. DG(18:0/18:2(9Z,12Z)/0:0): listed by MetaLinksDB; metabolite activation
9. DG(18:0/20:4(5Z,8Z,11Z,14Z)/0:0): listed by MetaLinksDB; metabolite activation
10. Glycerol 1,2-dioctadecanoate: listed by MetaLinksDB; metabolite activation; score 925
11. NPHS1 (Nephrin): listed by NicheNet v2
12. Norgestimate: listed by MetaLinksDB; metabolite inhibition
13. Serotonin: listed by MEBOCOST; metabolite receptor; PMID 24259679
14. Succinic acid: listed by MEBOCOST; metabolite receptor